CD247 (Homo sapiens): relations recorded in INOH
Pathway Commons derived these pairs by rule from the database's reactions. Any PMIDs belong to those reactions, and may not test the pair. Where INOH names a whole class, such as kinases, every member is listed, tested or not.

CD247 has its phosphorylation controlled by LCK [PMID 9047237, 12040176, 12522270, 15144186, 15343367, 15570572 and 25 more].
CD247 has its state changed by LCK [PMID 1374684, 1381348, 2466336, 2833705, 7517665, 7543144 and 152 more].